Organism: Rhodococcus erythropolis (strain PR4 / NBRC 100887)

Sub-pathway: AMP from ADP
Step 1 of 1: Adenylate kinase, gene adk (RER_18740), UniProt C0ZW47, EC 2.7.4.3
  AMP + ATP = 2 ADP [RHEA:12973]
  Location: Cytoplasm
  Function: Catalyzes the reversible transfer of the terminal phosphate group between ATP and AMP. Plays an important role in cellular energy homeostasis and in adenine nucleotide metabolism.
  Evidence for the pathway: by sequence model

Pathway: AMP biosynthesis via salvage pathway (purine metabolism) in Rhodococcus erythropolis (strain PR4 / NBRC 100887).
